IGDCC3 (Homo sapiens): relations recorded in Comparative Toxicogenomics Database
This database curates links between chemicals and genes. Its gene-to-gene pairs are inferred by rule, often only because both genes are linked to the same chemical, so the cited papers may not show a direct effect.

IGDCC3 has its expression controlled by NOG [PMID 27188386].
IGDCC3 is affected by 17beta-estradiol [PMID 19167446, 31614463]; Aflatoxin B2 alpha [PMID 30157460]; Butylparaben [PMID 17121429]; Delta(9)-tetrahydrocannabinol [PMID 29691375]; Resveratrol [PMID 23557933]; acrylamide [PMID 32763439]; all-trans-retinoic acid [PMID 20488242, 21934132, 23724009]; atrazine [PMID 22378314]; azathioprine [PMID 22623647]; benzo[a]pyrene [PMID 20106945, 21632981, 26001963, 27901495]; bisphenol A [PMID 30903817]; butanal [PMID 26079696]; copper(II) sulfate [PMID 19549813]; cyclosporin A [PMID 25562108]; dorsomorphin [PMID 27188386]; hydroquinone O-beta-D-glucopyranoside [PMID 17103032]; lead(0) [PMID 28903495]; methylmercury chloride [PMID 28001369]; methylparaben [PMID 17121429]; p-chloromercuribenzoic acid [PMID 26272509, 27188386]; panobinostat [PMID 26272509, 27188386]; pentanal [PMID 26079696]; quercetin [PMID 21632981]; sodium arsenite [PMID 29361514, 33939924, 34032870, 37682722]; sunitinib [PMID 31533062].
IGDCC3 is affected by thimerosal [PMID 27188386]; trichostatin A [PMID 24935251, 26272509, 27188386]; urethane [PMID 28818685]; valproic acid [PMID 23179753, 24935251, 25979313, 27188386, 28001369].
IGDCC3 is in a complex with CAPRIN1.